Reduction, dehydroepiandrosterone leads to Decrease, circulating testosterone levels
Key event relationship 3228, AOP-Wiki
Upstream event: Reduction, dehydroepiandrosterone
Downstream event: Decrease, circulating testosterone levels

Taxa (evidence): mammals (high)
Life stages: All life stages (high)
Sex: Mixed (high)

Part of:
- Inhibition of 17α-hydrolase/C 10,20-lyase (Cyp17A1) activity leads to birth reproductive defects (cryptorchidism) in male (mammals) (AOP 288)

Description:
This KER refers to part of steroidogenesis that includes the effects of decreased dehydroepiandrosterone (DHEA) levels that can lead to decreased testosterone levels. DHEA is converted to testosterone via one of the intermediates androstenedione or androstenediol by 3-beta-hydroxysteroid dehydrogenase (3-beta-HSD) and 17-beta-hydroxysteroid dehydrogenase (17-beta-HSD). Therefore, effects on DHEA levels can have downstream effects on testosterone levels (Flück, 2017; Naamneh Elzenaty, 2022).

Evidence collection:
The KER describes a generally recognized and understood process, i.e. canonical knowledge. The aim of the literature search was therefore to identify review articles and book chapters that summarise the canonical knowledge. PubMed was searched using key words related to steroidogenesis. The search was restricted to reviews from the last 10 years.

Biological plausibility:
It is well established that DHEA is a precursor for testosterone (Flück, 2017; Naamneh Elzenaty, 2022).
Testosterone is produced in human Leydig cells from DHEA via androstenedione or androstenediol by the enzymes 3-beta-hydroxysteroid dehydrogenase (3-beta-HSD) and 17-beta-hydroxysteroid dehydrogenase (17-beta-HSD). Testosterone is also synthesized from DHEA in human theca cells (Flück, 2017; Naamneh Elzenaty, 2022).
As DHEA is a precursor of testosterone, any effect on DHEA levels is expected to impact testosterone as well.

Empirical evidence:
Exposure to stressors can lead to a decrease of DHEA that in turn leads to decrease of downstream hormones like testosterone.
Using H295R cells, exposure of ketoconazole resulted in a dose-dependent decreased in the levels of DHEA and testosterone (Nielsen et al., 2012). This was also observed using fluconazole on both H295R cells and its clonal cell line, HAC15 (van der Pas et al., 2012).
In female individuals with decreased libido, reduced levels of DHEA-sulfate, which represents a reservoir pool of DHEA, and testosterone have been observed (Guay et al., 2002). Oral supplementation with DHEA restores testosterone levels (Li etal., 2020; Liu et al., 2013).

Taxonomic applicability:
Taxonomic applicability.
This KER is applicable to mammals, but DHEA from the Δ5 pathway is a precursor for testosterone mainly in humans, whereas in rodents the Δ4 pathway instead produces 17-OH-progesterone as the main precursor for testosterone (Flück, 2017; Naamneh Elzenaty, 2022).
Life stage applicability
DHEA is synthesized in the fetus and adult (Flück, 2017; Naamneh Elzenaty, 2022).
Sex applicability
Testosterone is synthesised from DHEA in both sexes, although at lower levels in females (Naamneh Elzenaty, 2022).

References:
Flück CE & Pandey AV (2017). Testicular Steroidogenesis. In Simoni, M & Huhtaniemi IT (Eds.) Endocrinology of the Testis and Male Reproduction. (1st ed., pp. 343-371) Endocrinology. Cham: Springer International Publishing. https://doi.org/10.1007/978-3-319-44441-3.
Guay AT, Jacobson J. Decreased free testosterone and dehydroepiandrosterone-sulfate (DHEA-S) levels in women with decreased libido. J Sex Marital Ther. 2002;28 Suppl 1:129-42. doi: 10.1080/00926230252851258. PMID: 11898695.
Li Y, Ren J, Li N, Liu J, Tan SC, Low TY, Ma Z. A dose-response and meta-analysis of dehydroepiandrosterone (DHEA) supplementation on testosterone levels: perinatal prediction of randomized clinical trials. Exp Gerontol. 2020 Nov;141:111110. doi: 10.1016/j.exger.2020.111110. Epub 2020 Oct 10. PMID: 33045358.
Liu TC, Lin CH, Huang CY, Ivy JL, Kuo CH. Effect of acute DHEA administration on free testosterone in middle-aged and young men following high-intensity interval training. Eur J Appl Physiol. 2013 Jul;113(7):1783-92. doi: 10.1007/s00421-013-2607-x. Epub 2013 Feb 17. PMID: 23417481.
Naamneh Elzenaty R, du Toit T, and Flück CE. 2022. ‘Basics of Androgen Synthesis and Action.’ Best Practice & Research. Clinical Endocrinology & Metabolism 36 (4): 101665. https://doi.org/10.1016/j.beem.2022.101665.
Nielsen, F. K., Hansen, C. H., Fey, J. A., Hansen, M., Jacobsen, N. W., Halling-Sørensen, B., Björklund, E., & Styrishave, B. (2012). H295R cells as a model for steroidogenic disruption: A broader perspective using simultaneous chemical analysis of 7 key steroid hormones. Toxicology in Vitro, 26(2), 343–350. https://doi.org/10.1016/j.tiv.2011.12.008
van der Pas, R., Hofland, L. J., Hofland, J., Taylor, A. E., Arlt, W., Steenbergen, J., van Koetsveld, P. M., de Herder, W. W., de Jong, F. H., & Feelders, R. A. (2012). Fluconazole inhibits human adrenocortical steroidogenesis in vitro. Journal of Endocrinology, 215(3), 403–412. https://doi.org/10.1530/JOE-12-0310